# Taurine import ATP-binding protein TauB (tauB, b0366, UniProt Q47538)

Organism: Escherichia coli K-12 MG1655
EC: 7.6.2.7
Location: Cell inner membrane; Peripheral membrane protein
General function: Involved in nucleotide binding
Specific function: Part of the ABC transporter complex TauABC involved in taurine import. Responsible for energy coupling to the transport system

## Reactions
ADP + Phosphate + 4 Hydrogen ion + Heme + Nickel(2+) + Iron chelate + Taurine + Molybdate + Magnesium + Fe3+ + Potassium + Polyamine + vitamin B12 + Sulfate + glycerol-3-phosphate + Phosphonate + D-Maltose <=> Adenosine triphosphate + 3 Hydrogen ion + Water (R00086; PMID 21988831)
Taurine + Adenosine triphosphate + Water => Taurine + Adenosine diphosphate + Phosphate + Hydrogen ion + ADP

## Metabolites
Adenosine triphosphate; ADP; Butanesulfonate; Hydrogen ion; Inorganic phosphate; Isethionic acid; Phosphate; Taurine; Water

## Gene Ontology
Component: cell part; membrane
Function: active transmembrane transporter activity; adenyl nucleotide binding; adenyl ribonucleotide binding; amine transmembrane transporter activity; ATP binding; ATPase activity; binding; catalytic activity; hydrolase activity; hydrolase activity, acting on acid anhydrides; hydrolase activity, acting on acid anhydrides, in phosphorus-containing anhydrides; nucleoside binding; nucleoside-triphosphatase activity; nucleotide binding; purine nucleoside binding; pyrophosphatase activity; taurine transmembrane transporter activity; taurine-transporting ATPase activity; transmembrane transporter activity; transporter activity
Process: carboxylic acid transport; establishment of localization; monocarboxylic acid transport; organic acid transport; taurine transport; transport

## References
PMID 9278503, PMID 10781534, PMID 16738553, PMID 8808933